Organism: Homo sapiens

## Subunits
Breast cancer type 1 susceptibility protein (BRCA1, UniProt Q5YLB2)
Cell division control protein 6 homolog (CDC6, UniProt Q99741). Involved in the initiation of DNA replication. Also participates in checkpoint controls that ensure DNA replication is completed before mitosis is initiated.
Geminin (GMNN, UniProt O75496). Inhibits DNA replication by preventing the incorporation of MCM complex into pre-replication complex (pre-RC). It is degraded during the mitotic phase of the cell cycle. Its destruction at the metaphase-anaphase transition permits replication in the succeeding cell cycle.
Origin recognition complex subunit 1 (ORC1, UniProt Q13415). Component of the origin recognition complex (ORC) that binds origins of replication. DNA-binding is ATP-dependent. The DNA sequences that define origins of replication have not been identified yet. ORC is required to assemble the pre-replication complex necessary to initiate DNA replication.

Enzyme or complex: BRCA1-IRIS-pre-replication complex